Organism: Homo sapiens

Regulation collected from pathway and interaction resources:
- Binding partners, no direction known: [this gene product] [HINT, InnateDB; PMID 16354652, 17502600]

Intercellular roles and location: ecm, extracellular, secreted, secreted receptor

Target: PGLYRP4
Identifier: Q96LB8
Protein name: Peptidoglycan recognition protein 4